Biotin
KEGG compound C00120
Also called: D-Biotin; Vitamin H; Coenzyme R

Properties:
- Formula: C10H16N2O3S
- Exact mass: 244.0882
- Mol weight: 244.31

Reactions:
- ATP + Biotin <=> Diphosphate + Biotinyl-5'-AMP (R01074, EC 6.2.1.11, 6.3.4.10)
- ATP + Biotin + CoA <=> AMP + Diphosphate + Biotinyl-CoA (R01075, EC 6.2.1.11)
- Biocytin + H2O <=> Biotin + L-Lysine (R01077, EC 3.5.1.12)
- Dethiobiotin + Sulfur donor + 2 S-Adenosyl-L-methionine + 2 e- + 2 H+ <=> Biotin + 2 L-Methionine + 2 5'-Deoxyadenosine (R01078, EC 2.8.1.6)
- ATP + Biotin + Apo-[acetyl-CoA:carbon-dioxide ligase (ADP-forming)] <=> AMP + Diphosphate + [Acetyl-CoA:carbon-dioxide ligase (ADP-forming)] (R04562, EC 6.3.4.15)
- ATP + Biotin + Apo-[methylmalonyl-CoA:pyruvate carboxytransferase] <=> AMP + Diphosphate + [Methylmalonyl-CoA:pyruvate carboxytransferase] (R04563, EC 6.3.4.9)
- ATP + Biotin + Apo-[propionyl-CoA:carbon-dioxide ligase (ADP-forming)] <=> AMP + Diphosphate + [Propionyl-CoA:carbon-dioxide ligase (ADP-forming)] (R04582, EC 6.3.4.10)
- ATP + Biotin + Apo-[3-methylcrotonoyl-CoA:carbon-dioxide ligase (ADP-forming)] <=> AMP + Diphosphate + [3-Methylcrotonoyl-CoA:carbon-dioxide ligase (ADP-forming)] (R04604, EC 6.3.4.11)
- Biotin sulfoxide + NADPH + H+ <=> Biotin + NADP+ + H2O (R10127, EC 1.-.-.-)

Pathways:
- Biotin metabolism (map00780)
- Metabolic pathways (map01100)
- Biosynthesis of cofactors (map01240)
- ABC transporters (map02010)
- Vitamin digestion and absorption (map04977)

Modules:
- Biotin biosynthesis, pimeloyl-ACP/CoA => biotin (M00123)
- Biotin biosynthesis, BioI pathway, long-chain-acyl-ACP => pimeloyl-ACP => biotin (M00573)
- Biotin biosynthesis, BioW pathway, pimelate => pimeloyl-CoA => biotin (M00577)
- Biotin biosynthesis, BioU pathway, pimeloyl-ACP/CoA => biotin (M00950)

Classification:
- Compounds with biological roles > Vitamins and cofactors > Cofactors > Coenzymes

Comment:
- Same as: D00029

Cross-references:
- CAS: 58-85-5
- PubChem: 3420
- ChEBI: 15956
- KNApSAcK: C00000756
- PDB-CCD: BTN[PDBj]
- NIKKAJI: J94.599D
